Pathway: iron-sulfur cluster biosynthesis
Organism: Pseudomonas putida (strain ATCC 700007 / DSM 6899 / JCM 31910 / BCRC 17059 / LMG 24140 / F1)

Class: Cofactor biosynthesis

Member: Cysteine desulfurase IscS, gene iscS (Pput_0872), UniProt A5VYS4, EC 2.8.1.7
  (sulfur carrier)-H + L-cysteine = (sulfur carrier)-SH + L-alanine [RHEA:43892]
  Cofactors: pyridoxal 5'-phosphate
  Location: Cytoplasm
  Function: Master enzyme that delivers sulfur to a number of partners involved in Fe-S cluster assembly, tRNA modification or cofactor biosynthesis. Catalyzes the removal of elemental sulfur atoms from cysteine to produce alanine. Functions as a sulfur delivery protein for Fe-S cluster synthesis onto IscU, an Fe-S scaffold assembly protein, as well as other S acceptor proteins.
  Evidence for the pathway: by sequence model
